badb (ZFIN:ZDB-GENE-000616-1)
GO-CAM causal activity model. Organism: Danio rerio.

Annotated activities:
- badb acts causally upstream of or within not positive regulation of apoptotic process [direct assay: PMID 16888646]
- badb acts causally upstream of or within positive regulation of apoptotic process [genetic interaction: PMID 20356836]
- badb acts causally upstream of or within cellular response to ionizing radiation [mutant phenotype: PMID 24516599]
Other statements:
- badb (located in cytoplasm) [direct assay: PMID 12727206]
- badb (located in mitochondrion) [direct assay: PMID 12727206]